GALT (Homo sapiens): relations recorded in KEGG
These relations were computed from reaction records, so a cited paper may support only one of the underlying steps.

GALT catalyses a step that follows the step catalysed by NUDT14; PLOD3; PYGM.
GALT catalyses a step that precedes the step catalysed by GYS2; NUDT14; PGM2L1; PLOD3.